Regulon: RPH1 regulon
Organism: Saccharomyces cerevisiae S288c
Source: YEASTRACT+ (part 3 of 4)
Targets: 5779 genes: 92 with DNA binding evidence, 5766 with expression evidence, 79 with both
Sign: positive means that the factor raises the gene's expression
Systematic name: YER169W
Product: Rph1p

EIS1, MOT3, ISF1, NPL6, MUB1, ADE17, GAT2, HLJ1, INP2, CLN1, INP1, EFR3, COX7, TIF11, PRP24, YMR321C, ERR3, RPL18B, PCL1, CNM67, ADE12, CHS1, GIM3, MFA2, FAR11,
ESBP6, CYB5, APJ1, COX5A, COG5, YIP3, CRZ1, SPO1, SIS1, RPC34, CSE2, CPR8, COQ2, YNR042W, FPK1, MNT4, YNR061C, ZEO1, WSC3, WRS1, AVO1, ATP19, BRX1, RPS15, YOL014W,
CIN5, EXO1, HIR2, WHI2, IRC23, ETT1, ASE1, YNG1, MSA1, SGO1, RAS1, VAM3, ADE2, RPS28A, YRM1, RPS30B, LIP5, DED1, PTP2, RPB10, RPL33B, CDC31, PAC1, RFM1, SCP1,
GDH1, ATF1, YOR385W, ATP15, KAR9, ACM1, DIM1, BBP1, YPL245W, ENV7, PCL8, PUS1, RKM1, TYW1, TRE1, NIP100, MEX67, REV3, NOP53, ATP4, RGL1, PDR12, SUR1, KTR6, MET31,
CHL1, MCM4, ATP20, YPR027C, RPL43A, YPR044C, MDM36, SYT1, ASN1, PIN3, CUR1, BSP1, DPB2, RPC82, QCR2, ADE1, KIN3, IMD1, YBL111C, YBL100C, ATP1, BOI1, SEF1, COR1, PET9,
MCM2, RRN6, RCR1, ATP3, MUM2, TIP1, YBR071W, NSP1, MIN10, YGL188C-A, YGR146C-A, YHR050W-A, CMI7, YMR001C-A, COA2, MNC1, YJL047C-A, COX26, YJL077W-A, YBR056C-B, YEL032C-A, YHR052W-A, YHR054W-A, YHR137C-A, YKL156C-A,
YMR141W-A

RNA-seq analysis - WT vs TF Deletion (indirect evidence; Shu 2020, PMID 32619236). Strain BY4741. Condition: Grown in YPD to OD600 of 0.8 at 30 ºC. Transcription factor gene deletion. Genes positively regulated (426):
YBR113W, OPY1, SPP381, EHT1, SMP1, GDT1, DUR12, ARO4, TSC10, KRR1, LRE1, AGP1, KCC4, YCR006C, HTL1, NPP1, SNT1, RAD18, YDL241W, LRG1, GYP7, SSB1, YDL228C, YDL211C, CWC2,
SNF3, RPL35A, RPL41A, INH1, AIT1, GLT1, ENT1, MSH5, SAS10, YDL152W, RPL35B, RPL41B, SRF1, RPL31A, CBS1, COX9, RPS29B, ATP16, MCD1, PSF1, NRG1, HEM13, RRP8, RRP1, INO2,
YDR133C, RGP1, EKI1, CTH1, ACL4, UPC2, ADR1, SWM1, TLD1, GCN2, ZIP1, SUR2, ATP5, TFB1, GPI8, ATP17, ARO10, TRS31, ITR1, RPL37B, GIN4, SNA2, HLR1, QCR7, KRE28,
AVT2, ANP1, ECM10, RIP1, EAF5, PRP22, SPO73, SAP1, HIS1, RPL34A, ALD5, SER3, FLO8, MYG1, YER158C, BCK2, RPH1, BRR2, GRX4, ECM32, MOB2, GYP8, YFR006W, RPL29, QCR6,
YFR056C, IRC7, YFR057W, COS12, YGL262W, ZRT1, ADE57, VRG4, EDC1, SKI8, IME4, COX13, COX4, SAE2, NUT1, RPL9A, CUE3, RPL28, YGL102C, YGK1, MPC1, RIM8, OCH1, MIG1, RPL24A,
RPL30, CDH1, TAM41, ADE6, ROM1, NOP7, YGR114C, YGR115C, SPT6, BTN2, MTR3, TRS65, YGR176W, ATF2, QCR9, SER2, ZPR1, YHB1, MPC3, SDA1, MES1, MAL11, EFM1, WSC4, OPI1,
MCO14, QCR10, TCD1, ERG11, ARG4, RPS27B, FSH1, SMF2, COX6, CUP1-1, CUP1-2, NOP10, EPT1, ARO9, RPL42B, IMD2, SMU2, AXL2, ASG1, STH1, POG1, HIS5, SLM1, SDS3, RCI37,
VHR1, RPL34B, TIR3, YIA6, PRI1, YIR016W, YIR042C, ACO2, RPS14B, RPL39, BUD19, YJL182C, RBH1, TOH1, QCR8, YJL107C, MEF2, ILV3, HUL4, ANB1, FIP1, URA8, CPA2, NNF1, DMO1,
ATP2, RSF2, ASH1, COY1, RPS27A, SRP102, HAP4, UTP11, YJU2, BUD2, CAB3, MUD2, MSN4, TMA19, ASK1, MAK11, SPT23, ATP7, MRT4, RPL14A, RQT4, RPC37, HFL1, MSA2, PXL1,
PTR2, RPL40B, YLL053C, AQY2, FPS1, SSK1, PSR2, SDO1, COX12, RGR1, ACF2, RMP1, RPS31, UPS2, SWI6, RPL37A, CCC1, YLR225C, RCK2, YEF3, MCM5, RPS30A, YLR294C, ATP14, CDC25,
RSC2, ADE13, RPS22B, PSY3, RPS29A, COX8, SKI2, PUN1, DIF1, FPR4, NDI1, YML119W, BUL2, RPM2, YML090W, FPR3, IMD4, YMD8, LFT1, RPS17A, TAF11, GIS4, HXT2, MAC1, RSF1,
EIS1, MOT3, ISF1, NPL6, MUB1, ADE17, GAT2, HLJ1, INP2, CLN1, INP1, EFR3, COX7, TIF11, PRP24, YMR321C, ERR3, RPL18B, PCL1, CNM67, ADE12, CHS1, GIM3, MFA2, FAR11,
ESBP6, CYB5, APJ1, COX5A, COG5, YIP3, CRZ1, SPO1, SIS1, RPC34, CSE2, CPR8, COQ2, YNR042W, FPK1, MNT4, YNR061C, ZEO1, WSC3, WRS1, AVO1, ATP19, BRX1, RPS15, YOL014W,
CIN5, EXO1, HIR2, WHI2, IRC23, ETT1, ASE1, YNG1, MSA1, SGO1, RAS1, VAM3, ADE2, RPS28A, YRM1, RPS30B, LIP5, DED1, PTP2, RPB10, RPL33B, CDC31, PAC1, RFM1, SCP1,
GDH1, ATF1, YOR385W, ATP15, KAR9, ACM1, DIM1, BBP1, YPL245W, ENV7, PCL8, PUS1, RKM1, TYW1, TRE1, NIP100, MEX67, REV3, NOP53, ATP4, RGL1, PDR12, SUR1, KTR6, MET31,
CHL1, MCM4, ATP20, YPR027C, RPL43A, YPR044C, MDM36, SYT1, ASN1, PIN3, CUR1, BSP1, DPB2, RPC82, QCR2, ADE1, KIN3, IMD1, YBL111C, YBL100C, ATP1, BOI1, SEF1, COR1, PET9,
MCM2, RRN6, RCR1, ATP3, MUM2, TIP1, YBR071W, NSP1, MIN10, YGL188C-A, YGR146C-A, YHR050W-A, CMI7, YMR001C-A, COA2, MNC1, YJL047C-A, COX26, YJL077W-A, YBR056C-B, YEL032C-A, YHR052W-A, YHR054W-A, YHR137C-A, YKL156C-A,
YMR141W-A

RNA-seq analysis - WT vs TF Deletion (indirect evidence; Fang 2022, PMID 35417718). Strain CEN.PK. Condition: Yeast cells grown to log phase in YPL medium from 0.1 OD. Transcription factor gene deletion. Genes positively regulated (440):
NHP6B, PHO3, VID24, TKL2, ICS2, SMY2, PGI1, ENP1, REI1, SLM6, VBA2, SUL1, PCA1, PHO89, MAL31, MAL32, SPB1, GFD2, PGK1, HSP30, PWP2, RSA4, HMRA1, GIT1, AAD4,
NHP2, RTN2, RPL35A, NRP1, NOP14, STF1, YDL124W, RPL13A, RPL31A, SYO1, RPS29B, TSR1, PSA1, NPC2, DBP10, NOP1, YRB1, PST2, MRH1, TPI1, PST1, MAK21, FMP16, PAA1, IPT1,
RRP8, RRP1, ARX1, FOB1, CPR1, TRM82, SUP35, HMO1, HTB1, HTA1, ADK1, PRP28, PHM6, BFR2, SSF2, UTP4, HXT7, HXT6, HXT3, BCP1, ESF1, YRA1, SXM1, NCB2, UTP5,
HPT1, RRP17, MFA1, RPL27B, KRE2, IZH1, PUF6, GRX2, SLF1, YEL073C, GLY1, RAD23, ANP1, HYP2, TIM9, GCN4, NOP16, NUG1, SBH2, ARB1, SAH1, HOM3, HIS1, FCY2, CEM1,
GPP2, VHR2, VTC1, ALD5, SER3, MET6, NSA2, PAB1, RPH1, BMH1, SEC53, RPL22B, STE2, HSP12, LOC1, QCR6, HXK1, ADE57, ROK1, NAB2, PRP43, RPL28, MNP1, PNC1, MIG1,
AGA2, RPL24A, YGR017W, POP6, YGR035C, NQM1, ADE6, RPL11B, NOP7, UTP8, ENP2, CYS4, NSR1, TIF4631, HGH1, HIP1, TDH3, TRX2, SMI1, PHO81, PFK1, SDA1, ENO1, TNA1, MES1,
BGL2, UPA1, IMA1, MAL11, MAL12, RPL8A, GUT1, PRS3, QCR10, TIM10, ERG11, SOD2, YHR020W, VMA10, COX6, CIC1, CUP1-2, RRP4, TRM5, RPF1, FUR1, SPL2, RPL42B, DBP8, NMD3,
ENO2, OYE2, RIX1, PHO12, OM45, SHQ1, UTP25, GPP1, RPL34B, SSM4, FAF1, SNL1, BAR1, TIR3, SQT1, FLO11, PHO90, RPL39, KRE9, TOH1, ASG7, GCD14, ALB1, UTP10, GSH1,
SAP185, RNR2, CCT3, VTC4, MPP10, TDH2, MET3, RPA12, RPL43B, SOD1, HOM6, STE6, CBT1, ASH1, EBP2, PIR1, PIR3, GPM1, DBR1, LTV1, SDH3, UTP11, DHR2, NUP100, YNK1,
FBA1, TMA19, MDM35, GPX1, URB1, MRT4, RPL14A, MET14, DBP7, TRM2, RPS21A, MTD1, SRP40, COF1, UBI4, RIX7, SOF1, COX17, DRS1, CMS1, RLP24, COX12, TRX1, PDC1, FYV7,
RFU1, BUD20, AHP1, CCW12, DIP2, CBF5, SAM1, EMG1, PWP1, UTP13, IFH1, YEF3, TMA7, DBP9, ATP14, EXG1, MET17, FKS1, ADE13, ARC18, COX8, UTP21, IMD3, YML131W, COX14,
MSC1, PGA3, PHO84, UTP14, IMD4, TSA1, MRPL39, GIS4, PLB2, HXT2, ERG5, CCS1, ERB1, YMR090W, ILV2, ADE17, NCW1, ECM16, RRB1, PAI3, SIP18, RPL36A, ICY1, PFK2, GUA1,
RRP5, HOR7, COX7, ADE4, ADH2, NIP1, SNO2, EMW1, GIS2, RPA49, SUI1, CSL4, PDR16, URE2, PPN2, YNL208W, PSY2, UBP10, IPI3, RHO5, RPL42A, YGP1, PGA2, MFA2, AAH1,
YNL134C, DBP2, CYB5, NOP15, IMP4, GCD10, NOP2, COX5A, YNL040W, HHT2, HHF2, PBI2, RLP7, NRM1, EGO4, MRPS12, NOG2, GRE2, PPM2, TRM11, YOL118C, TRM10, ADH1, BRX1, DDR2,
PSK2, HTZ1, RCL1, UTP23, SGT2, HSP10, ETT1, NOB1, BUD21, RPO31, RIO1, ADE2, PNO1, PDR5, RPS28A, GAC1, DED1, NOC2, ODC2, RPL33B, YTM1, RDL1, CPA1, NOP58, YOR338W,
RPA43, TYE7, PDE2, FDH1, ATP15, SSO1, NEW1, BMS1, PUS1, NIP7, YIG1, RPL7B, OYE3, NOP53, RPL33A, NAN1, SSE1, ELP4, NOG1, SSU1, YPL088W, RPS9A, GCR1, SUR1, MNN9,
VTC3, RRP12, RPA135, ATP20, GLN1, TIF5, RPL43A, SPE3, MRD1, YLH47, RRP15, RHO1, BDH1, CDC19, MAK16, EFB1, ADE1, SSA3, TOD6, URA7, UTP20, HTA2, HTB2, HHF1, HHT1,
HMT1, YRO2, HSP26, ECM33, UTP18, TDH1, MTR4, HCA4, RDN37-2, YPR137C-B, YPR137C-A, YJR029W, RDT1, CMI8, YHR054C-B

RNA-seq analysis - WT vs TF Deletion (indirect evidence; Fang 2022, PMID 35417718). Strain CEN.PK. Condition: Yeast cells grown to log phase in YPL medium from 0.1 OD with switch to SL minimal medium for 3h. Transcription factor gene deletion. Genes positively regulated (760):
NHP6B, TIM12, FES1, VID24, SND3, CMD1, YSA1, TEF2, OPY1, YBR137W, ARA1, ARL1, SEC66, RPS6B, RPS9B, RPL21A, GPX2, RIB5, TSC10, REI1, DPB3, CTP1, VBA2, PCA1, MAL31,
MAL32, PEX34, GRX1, MXR2, FUS1, LEU2, GBP2, RER1, YCP4, PGK1, POL4, SRD1, HSP30, RIM1, RPS14A, RBK1, BUD23, ACL1, TAH1, FUB1, AHC2, HMRA1, PHO13, NHP2, TRM8,
GGC1, ARF1, RPL35A, RPL41A, FAP7, MSH5, YDL144C, ARF2, RPL35B, RDI1, RPL41B, RPP1B, HNT1, RPS16B, RPP1A, MDH3, RPL31A, RPS29B, LHP1, KNH1, NOP1, PTC1, ATP16, YRB1, TRP1,
DAD1, MIX14, PST2, TPI1, DET1, EMC10, RPS13, RTR2, FMP16, TFB5, RRP8, SSS1, RRP1, UBC13, ARX1, DPB4, CPR1, UBC1, SDH4, CAB5, SPC19, COQ4, YDR222W, HTA1, COX20,
FMN1, YDR248C, YDR262W, DIN7, CIA1, GLO2, MRX10, ATP5, CPR5, PIB1, TIM11, SKP1, MRX8, FCF1, HXT7, HXT6, CNL1, SEM1, MOR1, KEI1, FRQ1, LSM6, ARO10, YRA1, RPP2B,
NCB2, HPT1, URH1, ERD1, RPL12B, BNA7, TIF35, RPS17B, RPS18A, GUK1, PFA5, MFA1, RPL27B, RIB3, RPL37B, SMT3, GRX2, HSP31, YRF1-1, HPA3, RPL12A, VMA8, YEF1, UTR2, UTR4,
VMA3, SNU13, TIM9, GCN4, NOP16, YND1, SPC25, PRO3, CHO1, CHZ1, YPT31, MXR1, FCY2, RPL34A, GPP2, THO1, RPS24A, SBH1, IES5, PUP3, RAD51, PRS2, RPS8B, SSA4, SPR6,
RPL23B, YER121W, RPS26B, LSM5, SPI1, RPH1, GRX4, BMH1, FAU1, YER186C, YFL068W, AQY3, SEC53, OTU1, RPL22B, AGX1, CAK1, CAF16, STE2, SMX2, GNA1, HSP12, SEC4, LOC1, YPI1,
YFR006W, ECO1, RPL2A, IRC6, KGD4, HXK1, HXK2, RMR1, TAD1, BOL2, EMP24, RPS26A, YGL185C, PEX14, RPL1B, RPS2, GPG1, RPL28, NBP35, MMS2, HNM1, MNP1, RPT6, HEM2, PNC1,
AGA2, RPL24A, GET1, CKB1, SCL1, UGA1, RPS25A, ERV1, RPL26B, ACB1, NQM1, MUP1, SPT4, RPL11B, VOA1, RPS23A, PRE9, RPL24B, CHO2, NSR1, TRS65, PUS6, CBP4, RNR4, TDH3,
YGR201C, CIR1, TRX2, YGR210C, RPS0A, BNS1, SPG1, PEX21, LSC2, PUP2, ENO1, CAB4, ERV29, ZUO1, MAL11, MAL12, YRF1-3, YHL050C, SBP1, PRS3, YAP3, RPL14B, TCD1, TIM10, RPL27A,
VPS29, RPS27B, VMA10, FSH1, COX6, CUP1-1, CUP1-2, CPR2, GIC1, DYS1, NOP10, RPF1, GAR1, TRR2, UBA4, IGO2, RPL42B, CHS7, LIN1, MPC2, SOL3, ENO2, GND1, EGD2, PPX1,
CRG1, YIL165C, RPL40A, TPM2, OM45, RPL16A, AYR1, RHO3, AIM19, KTR7, RPS24B, EFM4, RGI2, GPP1, RPL34B, RPL2B, SNL1, CFD1, FLO11, SEC11, NRE1, IRC24, HYR1, NCE101, RPS22A,
RPL39, ATG27, RPL17B, RFA3, ASG7, FMP33, INO1, TIM17, RPB4, RPS21B, RNR2, TPH3, PRE3, TDH2, TMA22, MDE1, RPA12, CCT5, OPI3, MOG1, TMH11, RPL43B, YJR096W, JJJ3, URA8,
SOD1, LIH1, NNF1, XPT1, IPA1, RPS4A, BAT2, AAD10, SRY1, CBT1, EMC3, YKT6, ACP1, FAS1, PRS1, RPL17A, MRPL38, ELF1, RPS27A, GPM1, NNR2, MRP8, SDH3, SBA1, KTI12,
YKL107W, CUE2, OSI1, YNK1, FBA1, TOA2, TMA19, PRI2, TCD2, GPX1, URA6, MAK11, ATP7, ARC19, MRT4, SFT1, RPL14A, DID4, MET14, PRY2, PLN1, NAP1, FMP46, RPS21A, YKR070W,
RPF2, PTR2, RPL40B, GTT2, YLL053C, AQY2, COF1, LDB18, RPL8B, PAU17, EMC6, NSE1, TEN1, PML1, MEU1, IRC25, RPL15A, TRX1, EMA19, RPL22A, PER33, XYL2, RPL10, NYV1, HRT3,
ERG27, REX3, YLR126C, YLR152C, ASP3-2, RPS31, APS1, IDP2, RPL37A, NOP56, PNP1, CPR6, CCC1, RSA3, CDC42, THI7, YEF3, SYM1, YLR257W, TMA7, RPS30A, HRI1, CWC24, RPL38, TMA10,
RPS25B, RPL26A, NIT3, TAL1, GRX8, RPS22B, PSY3, FBP1, RPS29A, RPL31B, RPN13, IMD3, LSM3, RPS1A, PGA3, PHO84, COQ5, CUE4, PRE8, ATP18, CPR3, RPL6A, RPS1B, AIM32, RCF1,
TSA1, YOX1, RPS18B, RPS17A, APT1, ERV25, MRPL39, TRM12, YPT7, PLB2, ADI1, HXT2, TVP18, ABF2, PDL32, YMR090W, SNZ1, ASC1, SHH3, PKR1, DPI35, CIN4, RPL13B, RPS16A, YIM1,
ALD3, PAI3, SIP18, HSC82, RPL36A, RPS10B, YHM2, RPL20A, HOR7, TIF11, CUE1, URA10, GOT1, ADH2, PRE5, YMR315W, DIA1, SNO4, ERR3, YRF1-6, LEM3, RFA2, MRPS18, RPS19B, MRPL10,
HCH1, GOR1, GIS2, MPA43, SUI1, YTP1, CSL4, PDR16, YNL208W, SPS19, PBR1, RPS3, PSD1, RPL42A, IGO1, PGA2, LSM7, YNL146W, MFA2, FPR1, CPT1, MLS1, RPC19, YPT53, TPM1,
IMP4, RPL16B, RPL9B, MTQ1, GCD10, OCA2, MSG5, COX5A, YIP3, YNL040W, HHF2, SPO1, PYP1, HRB1, RLP7, HUB1, EGO4, MRPS12, ZPS1, RIB4, CDC33, RPL25, TRM13, RPS19A, RPL18A,
ZEO1, INO4, ADH1, SDH5, PSK2, RPS15, RPP2A, PRE6, OPI10, MIM1, HTZ1, RPB11, IZH2, SGT2, HSP10, PEP12, GLO4, LPL1, YNG1, RKI1, RPS7A, YOR111W, GCY1, PFY1, EFT1,
PNO1, SPP2, DDP1, RPS28A, MED4, RPS30B, HIS3, RPB10, AIM41, ODC2, RPB8, RPL33B, DFR1, TUM1, CDC31, RPT4, RFM1, RDL1, RPS10A, NOP58, RPL20B, VMA4, RPS12, FDH1, HSP33,
ERR1, ERR2, HSP32, RPL36B, SUI3, VMA11, SSO1, FAS2, RPL1A, SAR1, PUS1, PGC1, OXR1, MRN1, RTT10, DAP1, TGS1, ATG5, RPL33A, TAF14, PNG1, RPS6A, YDC1, RPS9A, RPL21B,
CWC27, PDR12, MRPS16, RET3, ULA1, RPL43A, NHP6A, FCY1, SPE3, TEF1, RDS3, YPR099C, MRPL51, RPL11A, YTH1, CTR1, RPS23B, MSS18, RHO1, MRP2, SMX3, RPO26, GDH3, BDH1, ECM1,
AIM2, BOL1, GCV3, YAL037W, SPO7, FUN14, EFB1, ERP1, YBL113C, RPL32, RPL23A, SSA3, MOH1, RRT1, FUI1, PRE7, YBL028C, RPL19B, RRN10, HTA2, HTB2, ECM15, FLR1, HHF1, HHT1,
OLA1, ETR1, HMT1, PDX3, REG2, RFS1, YBR053C, TSC3, YBR062C, CNM1, TIP1, BAP2, HSP26, SLM4, RPL19A, LOG1, TDH1, IRC8, KAR2, YDR003W-A, YDR524C-B, YER137C-A, YGR035W-A, YGR240C-A, CMI7,
YIR018C-A, YJR028W, MCO6, LLP1, YKL068W-A, YLR264C-A, DPA10, YLR342W-A, YML040W, YMR175W-A, VMA9, AMK1, YOL103W-B, YOL103W-A, LSR1, SNR9, YJR029W, YMR050C, YMR051C, YNCG0028W, YNCG0002C, YDR524W-C, RUF20, RDN5-1, RDT1,
YCL048W-A, CMI8, YER145C-A, DPC13, YGL194C-A, DPC7, RUF5-1, RDN18-1, RDN25-1, YHR052C-B

RNA-seq analysis - WT vs TF Deletion (indirect evidence; Fang 2022, PMID 35417718). Strain CEN.PK. Condition: Yeast cells grown to log phase in YPL medium from 0.1 OD with switch to SL minimal medium for 1h. Transcription factor gene deletion. Genes positively regulated (809):
YBR096W, CMD1, MUD1, GRS1, YBR137W, ARA1, RIB7, AMN1, IFA38, POP7, SEC66, RPS6B, YBR184W, PGI1, OM14, ARO4, VBA2, SUL1, PCA1, MIC10, POF1, PDI1, FUS1, HBN1, GBP2,
ILV6, CDC10, YCP4, CIT2, ADY2, PGK1, POL4, SRD1, RIM1, RPS14A, ACL1, AHC2, HMRA1, AIM6, PHO13, GDH2, PRR2, MGT1, GGC1, ARF1, RPL35A, RPL41A, INH1, PCL9, AIR2,
DLD1, GLT1, FAP7, CDC36, MSH5, YDL144C, ARF2, RDI1, RPL41B, RPP1B, HNT1, YDL124W, YFH1, TMA17, KIN28, SUB2, RPP1A, MRK1, MDH3, COX9, IDP1, FAD1, PRP9, GPD1, APC11,
PTC1, ATP16, YRB1, TRP1, RPL4B, GCV1, MRH1, ENA2, TPI1, AIM7, RPS13, RTR2, IPT1, SNF11, SSS1, GRX3, DPB4, RGP1, RUB1, MKC7, KGD2, TAF10, SEC7, SDH4, YDR222W,
CRF1, ADK1, COX20, RTN1, FMN1, PEX5, YDR248C, GLO2, PMP3, ATP5, CPR5, SRB7, TIM11, YPQ2, TRR1, TRP4, ESF1, KEI1, YPR1, ATP17, ARO10, RPP2B, ATO3, SPT3, NCB2,
HPT1, ADE8, BNA7, PPM1, THI74, RPS18A, GUK1, MFA1, RIB3, SAM2, GNP1, GRX2, QCR7, APA2, FIT1, STL1, YRF1-1, YEL073C, DLD3, HPA3, VMA8, PAU2, IES6, YEF1, HYP2,
MTC7, RIP1, GCN4, SPC25, PRO3, YAT2, CHZ1, SAH1, ISD11, PIC2, HMF1, FCY21, SBH1, RPL23B, YER121W, FTR1, SPT15, YER152C, GCG1, CHD1, RPH1, TMT1, BMH1, PDA1, YER186C,
YFL068W, AGP3, AQY3, SEC53, ACT1, AGX1, CAK1, CAF16, STE2, EPL1, LPD1, GNA1, SEC4, VTC2, LOC1, MIC19, QCR6, IRC6, DUG1, KGD4, ADH4, HXK2, GUS1, ADE57, NIF3,
POX1, ARO8, EMP24, COX13, COX4, PEX14, RPL1B, MLC1, RPL28, MMS2, MPC1, OLE1, ERV14, PRM8, AGA2, RPL24A, RPL30, CKB1, STF2, VMA7, THG1, RPS25A, IMO32, GSC2, ACB1,
NQM1, SCM4, ADE6, YGR067C, ART5, PDC6, NOP7, VOA1, RPS23A, YGR127W, GTO1, CYS4, TRS65, QCR9, TDH3, YGR201C, TRX2, RPS0A, BNS1, YHB1, MIC26, PEX21, PFK1, MPC3, LSC2,
ENO1, FOL2, SCW4, YRF1-3, YHL050C, GUT1, YHL017W, YHL012W, PRS3, QCR10, LEU5, TCD1, GPA1, SOD2, DIA4, YHR033W, NEL1, DOG2, DOG1, YHK8, SMF2, COX6, CPR2, GIC1, HTD2,
PCL5, GEP4, TRR2, YHR112C, LSM12, ECM14, ARO9, MPC2, SOL3, ENO2, GND1, EGD2, AIM18, YIL165C, NIT1, YIL163C, POT1, GUT2, RPL40A, PAN6, TPM2, KGD1, KTR7, EFM4, ARC15,
RGI2, SYG1, CBR1, EMC5, RPL2B, SNL1, BAR1, FAA3, FLO11, SEC11, DAL2, DAL3, NRE1, REE1, ELO1, MNN5, CPS1, TOH1, ASG7, ERG20, CIS3, SNA3, RPB4, TIF2, GLG2,
PRM10, YJL107C, MEF2, TPH3, TDH2, MET3, SPC1, GPI14, TES1, PET191, VPS55, CYC1, MNN14, HAM1, MIR1, AIM24, SFC1, YJR096W, SOD1, ADO1, LIH1, ATP2, XPT1, HOM6, IPA1,
YJR142W, RPS4A, BAT2, YJR149W, AAD10, COS9, SRY1, JEN1, YRA2, CBT1, MNN4, PXA2, ASH1, FAS1, PRS1, PIR1, ELF1, GPM1, NNR2, MCR1, DBR1, SDH1, MRP8, SDH3, PMU1,
PGM1, VPH2, KTI12, AAT1, YPF1, CWP1, YJU3, YKL091C, MDH1, YKL069W, YNK1, FBA1, TMA19, MAE1, TCD2, GPX1, URA6, ATP7, ARC19, CCE1, MET14, OSH6, FOX2, PRY2, MIC60,
GAP1, PLN1, GPT2, YKR070W, MTD1, MMP1, JLP1, COF1, SDH2, UBI4, TEN1, AAT2, ADE16, RPL15A, PAU23, COX12, NFG1, TRX1, PDC1, EMA19, SHM2, FRS1, XYL2, RPL10, FMP25,
BOS1, HRT3, MIM2, ERG27, CCW12, HOG1, YLR125W, DIP2, PCD1, YLR152C, ACS2, ASP3-2, PUS5, UPS2, IDP2, YLR177W, YLR179C, SAM1, VTA1, NCW2, PNP1, FRE1, CDC42, THI7, YEF3,
YLR257W, GSY2, TMA7, ECI1, NNT1, RPS30A, GSP1, ATP14, HRI1, MET17, ACO1, RPS25B, DIC1, ORM2, NIT3, TAL1, ADE13, GRX8, RPS22B, COX8, CTR3, PUN1, VPS36, URA4, IMD3,
YML131W, ERG13, NDI1, RPM2, ATP18, CPR3, BET5, DAK1, RPS1B, CYB2, CAT2, TSA1, RPS18B, ERV25, ERG6, YPT7, MIX17, ADI1, HXT2, YMR027W, SEN15, VPS20, PDL32, YMR090W, SNZ1,
YMR099C, YMR103C, YPK2, PGM2, ASC1, ADE17, RPL15B, DPI35, REC114, RPL13B, RPS16A, NDE1, LDO16, IMP1, TPP1, DDR48, CTL1, GCV2, RPL36A, YMR196W, VTI1, ERG2, MGL2, GAS3, ERG8,
RPS10B, YHM2, FAA4, GTO3, HOR7, COX7, TIF11, CUE1, PPA2, PRC1, ADE4, ADH2, SCW10, YMR315W, YMR317W, ADH6, AAD14, MRPS18, RPL18B, CUS2, HCH1, GOR1, ATX1, GIS2, SUI1,
LAP3, YTP1, PDR16, ADE12, SSB2, YNL208W, SPS19, RPS3, MDG1, FMP41, RPL42A, PGA2, MFA2, AAH1, FPR1, TOM22, MLS1, MIC27, RAS2, TCB2, TPM1, NIS1, RPL9B, POR1, COX5A,
YNL046W, YNL040W, IDH1, YNL034W, HHT2, HHF2, PBI2, PYP1, IDP3, PET8, CIT1, ATO2, MVD1, BDS1, YOL162W, HPF1, PEX11, PSF3, RIB4, RPL25, TRM13, RPL18A, MSN1, ZEO1, MPD2,
MHF1, ADH1, ATP19, MET22, APM4, ARG1, AIM39, SPE2, RPP2A, GAS5, HTZ1, RPB11, TSR3, SFM1, LPL1, RPL3, YNG1, CYT1, LPX1, RPS7A, CRC1, TRS33, GCY1, PFY1, ADE2,
EFT1, IDH2, LSC1, PNS1, DDP1, RPS28A, DCI1, RPS30B, SER1, RPL33B, MET7, SRL1, TUM1, DSE3, FSF1, TPO4, MOD5, YOR283W, RDL1, PRO2, FRT1, VMA4, YOR338W, YOR342C, PUT4,
CIR2, RPS12, ALD4, GDH1, ATF1, FIT3, PAU22, ATP15, KEL3, FUM1, RPL36B, YPL245W, VMA11, SSO1, FAS2, RPL1A, SAR1, YIG1, CSM4, ETL1, RPL7B, PRM3, AIM44, TGS1, PRM4,
PEP4, PPT2, PXA1, UME1, ISU1, ODC1, YPL113C, CQD1, EEB1, SSU1, GLR1, SEN54, RPL21B, ATP4, ALD6, MFM1, MET31, EGD1, ERG10, RMI1, LSP1, ULA1, CIT3, PDH1, AIM45,
ICL2, SUT2, RPA135, ATP20, EAF3, YPR027C, RPL43A, BRR1, FCY1, SPE3, LTP1, TKL1, TEF1, DIB1, MRI1, CTR1, RPS23B, ASN1, SUE1, NCA2, GPH1, RHO1, SMX3, MLC2, QCR2,
ARR1, ARR2, GDH3, BDH2, ACS1, AIM2, BOL3, BOL1, GCV3, CDC19, NTG1, CYS3, FUN14, ERP1, ADE1, YAT1, FLO1, YBL113C, ATP1, BNA4, MRX3, RPL23A, YBL071C, UBP13, PRX1,
CMC2, MOH1, RRT1, COR1, ECM13, PET9, RPL19B, ACH1, HTA2, HTB2, ECM15, HHF1, IPP1, GRX7, ETR1, RPL4A, ATP3, QDR3, RFS1, TEC1, SIP4, ARG3, IML2, ARP4, TDH1,
YCR024C-B, YDR034C-D, YGR038C-B, YGR027W-A, YHR175W-A, CMI7, YJR028W, DPI8, MCO6, LLP1, YKL068W-A, YLR154C-H, AMK1, YPL257W-B, YPL038W-A, LSR1, SPO24, SNR33, SNR34, SNR49, SNR9, YJR029W, YOR192C-C, NAG1, YDR524W-C,
MEO1, RDN5-1, RDT1, CMI8, DPC13, YPR170W-B, RDN5-2, RDN18-1, YJR107C-A

RNA-seq analysis - WT vs TF Deletion (indirect evidence; Fang 2022, PMID 35417718). Strain CEN.PK. Condition: Yeast cells grown to log phase in YPL medium from 0.1 OD with switch to SL minimal medium for 1h. Transcription factor gene deletion. Genes negatively regulated (680):
MMS4, FES1, VID24, CYC8, TBS1, SSE2, FZO1, DTR1, MCM7, NGR1, SDS24, HPC2, YBR220C, PCS60, YBR225W, VVS1, RIF1, DUG2, MAL31, MAL32, MRC1, APA1, MGR1, GID7, LEU2,
HSP30, MATALPHA2, MATALPHA1, YCR041W, ARE1, RSC6, HCM1, ATG15, SRB8, KIN82, CDC39, EMA35, YCR101C, COS7, LRG1, WHI4, HBT1, YDL199C, ASF2, SEC31, RBS1, CMR1, ATG9, RPO21, CDC53,
YDL129W, YDL109C, PHO2, DUN1, AHK1, YDL057W, SIR2, BSC1, DBP10, RPN4, SLX5, SNQ2, YDR029W, LYS14, HEM13, DOA4, PDC2, STN1, MSH6, BMH2, INO2, SWF1, HPR1, SAN1, SWI5,
CTH1, ENT5, STB3, HSP42, SCC2, CDC1, SND1, RVB1, NUP42, MSC2, UPC2, AHA1, MFB1, HTA1, PAM1, HSP78, CCC2, SSD1, HDA2, SUR2, SUM1, TFB1, SWA2, UBX5, RQC1,
YDR338C, SBE2, EAF1, PHO92, DIT1, SIZ1, DFM1, HKR1, SNX41, YHP1, PKH3, VPS72, VPS3, GIN4, SLF1, EMI2, AGE1, RBA50, HLR1, PRB1, MAK10, FRD1, GLY1, MMS21, HEM14,
FIR1, ZRG8, PHM8, SAP1, HOM3, FCY22, MOT2, RNR1, ALD5, SHC1, SSA4, SWI4, YCK3, PMD1, SPI1, UBP3, SPT2, CCA1, RAD24, YFL065C, SWP82, RGD2, GAT1, MDJ1, SMC1,
IOC3, GSY1, AIP5, FAB1, ROG3, IRC5, SAP155, COS12, YGL262W, YPS5, YGL258W-A, FZF1, PDE1, DOC1, MTO1, CLG1, VAM7, MDS3, CDC55, MPT5, NUP49, RAD54, RCK1, AMS1, TIP20,
GPI10, FLC3, SNT2, MET13, NAB2, VPS73, LIF1, HSF1, AFT1, SGF73, PYC1, PKP2, RIM8, HOP2, PGD1, PIB2, ATE1, PDR1, LEU1, MTL1, TAM41, YGR054W, ERG25, NNF2, ASK10,
ESP1, CLB1, BTN2, SKN1, GPC1, RTS3, ERG1, RNR4, SNG1, YPP1, ZPR1, CRM1, AMA1, YGR237C, SOL4, RIE1, GND2, RAD2, TAF1, YOR1, MAL11, MAL12, YHL049C, MUP3, OCA5,
WSC4, ETP1, YHL008C, ARG4, SLT2, CUP1-1, IRE1, LAM4, KSP1, STE12, RTC3, HXT5, BIG1, KIC1, DCD1, CRP1, SKG6, LAM1, KEL1, TDA11, YAP1801, DNA2, SSP1, PTH1, SCH9,
SKN7, BAT1, CRG1, PHO12, VTH1, IMA3, CSS1, SOA1, SUC2, MCM10, MLP2, NDC80, SSL2, AXL2, VHS2, ASG1, POG1, RPI1, PRM5, PFK26, XBP1, RNR3, PCL7, MET30, NOT3,
SSM4, IRR1, YIA6, PAN1, EGH1, VLD1, DAL81, HXT9, PHO90, SWE1, ATG36, YJL163C, JJJ2, INO1, DAS1, ROQ1, YAK1, YJL132W, PBS2, MTC1, ALB1, ASF1, BBC1, HUL4, SSC1,
TAH11, BFA1, PTK2, BNA2, JSN1, CPA2, PXP2, STE24, VPS70, IML1, DAN4, YJR154W, THI11, COS5, YKL222C, MCH2, UBA1, EAP1, STE3, ZRT3, NNK1, KKQ8, MYO3, DGR2, OAC1,
RAD27, SEG2, GFA1, APE1, HSL1, NUP100, MSN4, MPE1, DEF1, PHD1, PAN3, SPT23, PUT3, PRP40, BYE1, YKR018C, DRE2, ECM4, MSA2, PXL1, SRL3, UBP11, BAS1, YCT1, FRE6,
GRC3, GPI13, HSP104, SSA2, SPA2, PSR2, UBR2, RAD5, SMF3, FRE8, IES3, OSW2, ERG3, RAX2, XDJ1, KIN2, CDC45, YLR108C, AHP1, YPS1, ACE2, GID11, ASP3-3, SHH4, TOS4,
ENT2, HRD3, CPR6, MSC3, BUR2, NDL1, HSP60, LCB5, ATG39, SPH1, VRP1, CIS1, KAP95, ILV5, ATG33, STE11, VID22, SEC61, VAC14, BDF1, VIP1, MAG2, SIR3, HMG2, PDP3,
YRF1-4, ERO1, MSC1, TAF8, YML082W, YML053C, RSE1, RAD52, YOX1, CVM2, SPT5, YAP1, YML003W, ANY1, SOK2, SPO20, MRPL3, MIH1, MSN2, MCM1, NUP116, ARG7, SOV1, UBX4, PDS5,
CTF18, YMR084W, SEG1, UTP15, MUB1, LAF1, SPG4, ILV2, MYO5, GAT2, SIP5, HLJ1, ALD2, EAR1, SIP18, SSO2, SGS1, GAD1, YMR265C, RSN1, ZDS1, DSK2, TDA1, TGL3, EMW1,
STB1, RIM21, MSB3, PCL1, CAF40, SEC2, BNI1, LYP1, NRD1, SQS1, NNR1, YNL195C, YNL194C, UBP10, RHO5, TDA7, APC1, SKO1, CBK1, PGA1, CUZ1, EAF7, NMA111, DCP2, YNL115C,
MET4, YNL095C, PMS1, EOS1, APJ1, FKH2, YDJ1, VAC7, COG6, PUB1, HEF3, SIS1, VPS27, SMM1, BUD17, ALG12, DBP6, BRE5, HOL1, PUL4, BSC5, HXT11, HRP1, MCH4, SKM1,
ITR2, TRM10, MSH2, ATG34, IRA2, HST1, RTG1, MAM3, PSH1, DDR2, GAL11, YOL036W, SMC5, OPI10, TAT2, TOS7, TLG2, ESC8, CSI2, SLG1, RTS1, AHC1, STI1, IRC23, RAT1,
MSA1, VAM10, CDC21, TGL5, ECM3, CMR2, NUP1, PIN2, VAM3, RGS2, AZF1, ATG40, SWT1, HEM15, MPC54, THI72, TOA1, SLK19, DED1, PTP2, SAS5, STE13, MCT1, ISU2, WTM2,
HRK1, SNF2, MBF1, YOR302W, LDB19, SCD5, TYE7, SOG2, GDS1, GPB1, NDD1, AMF1, FRE5, YOR385W, FDH1, BBP1, YPL247C, HSP82, YAR1, NAB3, MF(ALPHA)1, PPQ1, CUP9, MEX67, ATG29,
RAD53, FRK1, MKK2, GIP3, DBP1, SSE1, RLM1, YPL088W, SSN3, PMA2, SKS1, SWI1, CMR3, YPR015C, RLF2, CSR2, SRO7, PUF2, SMK1, ROX1, ASA1, SYT1, YLH47, NCE102, MAY24,
TPO3, CUR1, NUT2, CSA1, HDA3, GDB1, ATG13, GPB2, FLC2, OAF1, GEM1, PTA1, GIP4, CCR4, FUN30, MDM10, SSA1, RFA1, CDC15, YBL111C, RTG3, BRN1, ROX3, HOI1, CDC27,
PET112, SSA3, SEF1, KIP1, PIM1, FMT1, PDR3, UTP20, GAL7, YRO2, BAP2, HSP26, IST2, POL30, KHA1, DPB11, SMC3, JEM1, ZAP1, UBX6, SDH9, MHP1, LOH1, IRC18, TAD2,
KAR2, YDR098C-B, YDR098C-A, YDR210C-C, YDR316W-B, YDR365W-B, YDR365W-A, YER053C-A, YHL009W-B, YHL009W-A, NBL1, LSO1, YLR157C-B, YLR035C-A, YLR157C-A, YLR256W-A, DPA10, YNL284C-B, YOR343W-B, YOR381W-A, AAP1, YDR210C-D, YDR261C-D, YNCP0017C, MIN7,
YCL048W-A, RUF5-1, YKL104W-A, YHR052C-B, YMR008C-A

RNA-seq analysis - WT vs TF Deletion (indirect evidence; Fang 2022, PMID 35417718). Strain CEN.PK. Condition: Yeast cells grown to log phase in YPL medium from 0.1 OD with switch to SL minimal medium for 3h. Transcription factor gene deletion. Genes negatively regulated (751):
AIM3, CYC8, AGP2, CKS1, FZO1, MCM7, NGR1, SDS24, PCS60, YBR225W, ROT2, RGD1, RIF1, SAF1, COS2, CHA1, MRC1, LRE1, EMC1, MGR1, YCL042W, GID7, RNQ1, KCC4, YCR006C,
SYP1, SNT1, BUD5, MATALPHA2, MATALPHA1, YCR041W, THR4, TVS1, SED4, SRB8, TUP1, ABP1, FIG2, KIN82, CDC39, HXT15, THI13, GYP7, WHI4, HBT1, FMP45, CDC13, PRR2, YDL199C, ASF2,
SEC31, RBS1, PCL9, AIR2, ENT1, DHH1, CMR1, ATG9, NOP14, COP1, RPO21, RGT2, SNA4, YDL109C, PHO2, YDL057W, MBP1, SIT4, PRM7, BSC1, DBP10, MPS1, RTK1, GPD1, OSH2,
MED2, SOK1, SNQ2, RAD61, KCS1, REG1, YDR029W, MRH1, ENA1, DBF4, CDC34, DOA4, TPS2, SED1, PDC2, AFR1, GIS1, BMH2, KIN1, SWF1, DOP1, SAN1, NUM1, CTH1, SAC3,
SEC1, STB3, NGG1, CDC1, SND1, VPS64, MSC2, UME6, ADR1, RAD9, MFB1, PRP28, PEX5, PAM1, RMD5, YAP6, SRP101, SSD1, HDA2, SWA2, PAL1, YPS7, GGA1, EAF1, ESC2,
RGA2, SIZ1, HKR1, ARO80, SIP1, SNX41, NPL3, GPI19, STP1, PKH3, UGO1, JIP4, PHO8, VPS72, PKH1, VPS3, PSP1, GMC1, GNP1, STL1, DLD3, CAN1, CIN8, PRB1, MAK10,
GLY1, GTA1, CYC7, MMS21, VAC8, GLC3, MIT1, SEC3, PRP22, FAA2, YAT2, FIR1, ZRG8, PHM8, GLN3, ACA1, SAP1, FCY22, MOT2, ARG56, PTP3, DOT6, MET6, SWI4, SLX8,
YCK3, RSP5, SAK1, PMD1, GDI1, UBP5, UBP3, BCK2, THI5, ZNF1, EPL1, IES1, WWM1, SMC1, IOC3, AIP5, FAB1, PTR3, MET10, PHO4, SAP155, COS12, YGL262W, YPS5, VID30,
MDM34, CLG1, POX1, MCM6, MDS3, CDC55, MND1, MPT5, SAE2, SUT1, AMS1, FLC3, SNT2, SLD3, SCY1, HSF1, AFT1, SGF73, PYC1, PKP2, SDS23, MIG1, SCW11, PGD1, PIB2,
PUF4, PDR1, MTL1, GSC2, TAM41, FMP48, RSC1, ERG25, PEX8, PDC6, CTT1, ASK10, ESP1, SHY1, NUP57, YGR126W, YGR130C, SKN1, ECL1, GPC1, RTS3, PSD2, CRH1, ADE3, CRM1,
AZR1, AMA1, YGR237C, YAP1802, RIE1, GND2, HUA1, YTA7, TAF1, OCA5, WSC4, RIM101, RIM4, NPR3, AIM17, ETP1, STE20, ERG11, YSC84, THR1, ERC1, YHR033W, MSC7, NCP1, ERG7,
IRE1, LAM4, KSP1, STE12, NAM8, HXT5, SFB3, KIC1, YCK1, DSE2, SKG6, KEL1, YAP1801, SSP1, KOG1, PTH1, SMN1, SCH9, SKN7, YHR214W, IMD2, SOA1, MLP2, ATG32, VHS2,
ASG1, KGD1, SIM1, RPI1, PRM5, HOS4, SEC24, PFK26, SLM1, XBP1, SGA1, ICE2, AVT7, SDS3, RNR3, VHR1, NEO1, NOT3, CST6, ULP2, TIR3, YIA6, EPS1, PAN1, EGH1,
VLD1, DAL81, DAL1, HXT9, HXT8, YJL206C, UBP12, KRE9, HAL5, HSP150, DAS1, YAK1, TRK1, PBS2, SPT10, YJL107C, GSH1, BBC1, MPS3, SAG1, SSC1, BFA1, PTK2, ARP3, BNA2,
GRR1, JSN1, IME1, ECM27, CPA2, YJR115W, ATP2, VPS70, MET5, DAN4, PGU1, YJR154W, COS5, YKL222C, MCH2, EAP1, PEX1, ASH1, STE3, NNK1, PIR1, PIR3, YKL162C, MYO3, DGR2,
SEG2, APE1, LHS1, MSN4, DEF1, MMO1, PHD1, RGT1, IXR1, PAN3, SPT23, FOX2, TOF2, ALY1, SET3, YKR041W, OAF3, MSA2, PXL1, ESL2, YLL032C, GPI13, FRA1, SPA2, KNS1,
MMM1, YLR001C, AFB1, MLO50, OSW2, RGR1, SIC1, ALT1, SUL2, IOC2, KIN2, CFT2, MSL5, YPS1, SLX4, GID11, YLR161W, TAG1, RFX1, SKG3, MMR1, ENT2, HRD3, MSC3, ECM22,
FAR10, VPS34, BOP2, PIG1, MCM5, YLR278C, CTS1, CDC25, ATG39, CDC3, NKP2, NUP2, VRP1, KAP95, VID22, SEC61, NAM2, CCW14, BDF1, SFP1, PUN1, TUS1, MAG2, ECM30, NDI1,
NGL3, TAF8, TSL1, RPM2, WAR1, HMG1, TCB3, NTE1, PRP39, CAT2, CVM2, PSP2, UBX2, SPT5, YML003W, PLB1, ERG5, SOK2, RSF1, MSN2, MCM1, NUP116, MOT3, RCO1, PDS5,
ISF1, SEG1, YPK2, YKU80, MYO5, NCW1, ECM16, GAT2, SIP5, LDO45, ATG16, MSS11, YMR181C, GCV2, ROT1, YMR206W, ESC1, FMP42, MRE11, PEP5, TPS3, YMR265C, ZDS1, BUL1, DSK2,
CAT8, TDA1, ATM1, UBP15, TGL3, EGT2, KRE1, VNX1, CLA4, MSB3, CAF120, BNI1, PIK1, NRD1, ATG2, KEX2, BNI4, ALG9, MGS1, WHI3, YNL194C, CHS1, YNL190W, UBP10, RHO5,
TDA7, APC1, SKO1, CBK1, MPF1, THO2, DCP2, MET4, AVT4, NIS1, MKS1, MLF3, FKH2, COG6, SSN8, PUB1, ATO2, PRP2, SMM1, ALG12, DBP6, AGA1, PET494, FPK1, BRE5,
POP2, PUL4, DSE4, BDS1, HXT11, ALR1, MCH4, SKM1, WSC3, PKH2, DUF1, PHM7, AVO1, NBA1, RTG1, MAM3, ARG1, GAL11, YOL036W, GAS5, LAG2, TAT2, TOS7, SLG1, RTS1,
ROD1, YOR019W, AHC1, RAT1, CYT1, MSA1, TGL5, ECM3, NUP1, AZF1, UBP2, BAG7, SIA1, RUP1, SFL1, ARP8, MDM32, NFI1, YRM1, MPC54, GAC1, MSB1, SLK19, MCT1, HER1,
KIN4, DSE3, HRK1, TPO4, RIM20, YOR302W, ISW2, SNU66, COT1, FAA1, LDB19, PDR10, SCD5, MIP1, TEA1, TYE7, PUT4, GDS1, PIP2, GPB1, NDD1, AMF1, FRE5, PHR1, YOR389W,
MDL2, CUB1, YPL247C, USV1, YPL229W, CET1, HRR25, TPK2, NAB3, MF(ALPHA)1, PPQ1, COX10, MEX67, MRX4, ATG29, MLH3, KES1, FRK1, GIP3, DBP1, RLM1, SEC16, BRO1, MUK1, SUR1,
LEE1, REC8, HAA1, YPR015C, RLF2, ATH1, CSR2, SRO7, PUF2, ROX1, YPR071W, MRL1, MDM36, YPR089W, RGC1, RRG8, PIN3, KRE6, MMS1, NUT2, HDA3, SEC23, GDB1, ATG13, OPT2,
SGE1, HRA1, FLC2, OAF1, PTA1, CDC24, CLN3, FUN19, DRS2, LTE1, PMT2, CCR4, FUN30, MDM10, BUD14, CDC15, YAT1, SWH1, PKC1, RTG3, HOI1, BOI1, CDC27, SEF1, KIP1,
PIN4, EDE1, COR1, STU1, RRN6, SLA1, PDR3, GAL10, ZTA1, UBP14, AKL1, IST2, DPB11, SIP4, TAX4, PRY3, NET1, LAS21, IKS1, ZAP1, MHP1, NSP1, LOH1, IRC18, YCL019W,
YDR098C-B, YDR098C-A, YDR169C-A, YDR210C-C, CSH1, YDR316W-B, YDR365W-B, YDR365W-A, YGR109W-B, DPI8, YLR157C-B, YLR035C-A, YLR157C-A, YLR227W-B, YMR045C, GIP2, YNL284C-B, YOR343W-B, SPO24, YPR137C-B, YDR210C-D, YDR210W-B, YDR261C-D, YGR161W-B, YOR192C-B,
YBL100W-B

RNA-seq analysis - WT vs TF Deletion (indirect evidence; Fang 2022, PMID 35417718). Strain CEN.PK. Condition: Yeast cells grown to log phase in YPL medium from 0.1 OD. Transcription factor gene deletion. Genes negatively regulated (328):
TPS1, AGP2, HSL7, ECM31, LDH1, PCS60, SAF1, YBR284W, CTP1, MAL33, FUS1, AGP1, CIT2, MATALPHA2, MATALPHA1, YCR041W, ACL1, CDC50, COS7, ADY3, GDH2, PAR32, UGX2, ATG9, CDC53,
TMA17, RAM1, YDL057W, OSH2, YDR010C, TPS2, AFR1, BMH2, TMS1, KIN1, SSY1, HSP42, ARG82, COQ4, ADR1, YDR248C, CTA1, HSP78, CCC2, SSD1, ARO10, ATO3, RVS167, DFM1, CAD1,
PPZ2, LPP1, GNP1, FIT1, STL1, DLD3, YEF1, UTR2, UBC8, GLC3, FAA2, ISC1, YAT2, YER039C-A, ICL1, RGI1, AVT6, FTR1, ADK2, HXT10, GSY1, IRC7, COS12, VID30, SIP2,
YGL204C, TOS3, SUT1, MRF1, VPS73, LIF1, MF(ALPHA)2, BRP1, VHT1, YGR067C, ROM1, DBF2, YGR122W, LSB1, BTN2, ECL1, GPC1, CHO2, YCH1, DIE2, RIE1, COS6, YHL050C, RIM4, AIM17,
LEU5, GPA1, YSC84, DOG2, YHR078W, LAM4, KSP1, SAM35, STE12, HXT5, PAL2, ARO9, PEX18, SOL3, ATG7, CTR2, GND1, PTH1, MDM31, YHR213W, YHR214W, IMD2, VTH1, SOA1, POT1,
PRM5, SDP1, MMF1, DFG10, EGH1, YJL225C, HXT9, REE1, FAR1, YAK1, SAG1, BNA1, RAV1, PTK2, BNA2, JSN1, SFC1, TDA4, STE24, BAT2, COS5, JEN1, MST1, STE3, NNK1,
MYO3, HAP4, GFA1, APE1, PHD1, UGP1, TUL1, IXR1, OSH6, FOX2, IRS4, UTH1, PCK1, UBP11, YLL067C, MHT1, YCT1, HSP104, SPO75, SMF3, AFB1, CHA4, TIS11, GID11, YLR152C,
ACS2, IDP2, YLR177W, ATG26, HMX1, HRD3, COA4, ECM22, BOP2, DCS1, CTS1, GUF1, ECM38, ACO1, YLR345W, TAL1, STP3, FBP1, BDF1, PUN1, SPP382, CNA1, CAR2, SST2, NAB6,
TSL1, NTE1, SML1, CAT2, PSP2, EIS1, STB2, STV1, FET3, REC114, BCH1, YMR253C, ROY1, TPS3, RSN1, CAT8, SCW10, YMR315W, ERR3, THI12, BXI1, MSB3, GOR1, NRD1, ZWF1,
YNL146W, MLS1, NIS1, MLF3, SIS1, CIT1, LRO1, SOL1, MRX15, AGA1, LYS9, ENB1, FRE7, GAS4, MDH2, HRP1, RRI2, MDY2, SHR5, DSC2, MAM3, RRT8, STI1, CRC1, AZF1,
GCY1, VPS17, ATG40, ISN1, PNS1, STE13, HER1, SRL1, MBF1, SPS4, SFG1, COT1, PUT4, YOR365C, SAM4, DIP5, KEL3, YPL247C, HSP82, FAS2, USV1, MF(ALPHA)1, TCO89, SET6, PRM4,
PEP4, RAD53, ODC1, RNY1, HOS3, CAR1, MGR2, ALD6, HST2, CIT3, PDH1, YPR014C, AGC1, ATH1, CSR2, RGC1, YPR127W, CUR1, GDB1, ATG13, YPR195C, SGE1, ACS1, PSK1, ERP2,
VPS8, YAT1, YAR068W, MRX3, ECM13, FUS3, ACH1, NTH2, EDS1, GIP1, YBR053C, MRX18, AKL1, NRG2, TIP1, TEC1, SIP4, PRY1, YHC3, IKS1, PEP8, KAR2, LYS20, DPI8, DPA10,
GIP2, SPO24, YHR214C-E

RNA-seq analysis - WT vs TF Deletion (indirect evidence; PMID 35575476). Strain BY4741. Condition: Overnight cultures grown in YPD medium were diluted to OD600 = 0.05 in 1 L YPD and incubated at 30 °C with 200 rpm shaking to mid-log phase (OD600 = 0.6–0.8). Transcription factor gene deletion. Genes positively regulated (105):
FES1, YSY6, SMP1, EMC1, AGP1, CIT2, ELO2, OST4, GDH2, RPP1B, NUP84, SRP14, AHK1, PRP11, SIR2, RPC11, MRX14, GPI17, GPI19, YDR541C, TCA17, UTR5, PMI40, NTF2, SRB4,
YER138W-A, CCA1, RPH1, RAD3, IRC7, HFM1, OST5, YRB30, RPL1B, YGR016W, PRP38, DAM1, TRX2, BGL2, UPA1, VMR1, RPC10, LAA1, RPS22A, PHS1, URB2, ABM1, ILM1, BAT2, CWP1,
VMA5, YET1, MRT4, MET14, FOX2, YKR073C, PTR2, COF1, SSA2, IES3, ICT1, MIM2, AVL9, YLR257W, RPS28B, PGA3, PHO84, MSS1, SSO2, RPL36A, GAS3, MRPL44, RPL18B, YNL143C, TOM22,
YNR061C, IFM1, PDR5, SLK19, NPT1, RPB10, GCD1, TPO4, NOP58, SNC2, DIP5, RPL1A, RPL7B, BTS1, TIF6, GLN1, ARO7, NOT5, YPR099C, OPT2, YPR202W, MIX23, KTI11, TSC3, RFC5,
SNR11, DPI8, YLR256W-A, YBL071C-B, RDT1
